MNXR179806: R_R04732_c

Reaction: 4-aminoimidazole (MNXM1092486) + carbon monoxide(1+) (MNXM726638) = 5-aminoimidazole-4-carboxylic acid (MNXM4389)
Not balanced or not checked.
Compounds:
- 4-aminoimidazole (MNXM1092486; chebi:16607), C3H5N3, charge 0, SMILES NC1=CNC=N1
- carbon monoxide(1+) (MNXM726638; chebi:58072), CHO, charge 1, SMILES [H]C#[O+]
- 5-aminoimidazole-4-carboxylic acid (MNXM4389; chebi:28280), C4H5N3O2, charge 0, SMILES NC1=C(C(=O)O)N=CN1

The same reaction in each source database:
- ModelSEED rxn31449 (R_R04732_c): 5-Amino-4-imidazole carboxylate = CO + Aminoimidazole
